A compound

[Properties]
- Formula: C19H26O3
- Exact mass: 302.1882
- Mol weight: 302.41

[Reactions]
- this compound + H+ + NADH <=> 16alpha-Hydroxydehydroepiandrosterone + NAD+ (R04678, EC 1.1.1.145, 5.3.3.1)

[Pathways]
- Steroid hormone biosynthesis (map00140)

[Classification]
- Lipids > ST  Sterol lipids > ST02 Steroids > ST0202 C19 steroids (androgens) and derivatives

Name of this compound: 16alpha-Hydroxyandrost-4-ene-3,17-dione
KEGG compound C05140
Also called: 4-Androsten-16alpha-ol-3,17-dione

[Cross-references]
- CAS: 63-02-5
- PubChem: 7559
- LIPIDMAPS: LMST02020065
- NIKKAJI: J337.168I
